# small subunit ribosomal protein S18b, mitochondrial
KEGG ortholog K16174
Symbol: MRPS18B, MRPS18-2

Pathways:
- Ribosome (map03010)
- Viral carcinogenesis (map05203)

Functional classification:
- KEGG Orthology (KO) > Brite Hierarchies > Protein families: genetic information processing > Ribosome
- Ribosome > Ribosomal proteins > Mitochondria/ Chloroplast > Small subunit

Genes in model organisms:
- Homo sapiens (human): MRPS18B
- Mus musculus (house mouse): Mrps18b
- Drosophila melanogaster (fruit fly): mRpS18B
- Caenorhabditis elegans (nematode): mrps-18B
- Rattus norvegicus (rat): Mrps18b
- Danio rerio (zebrafish): mrps18b

Cross-references:
- GO: 0005763

References:
- Kashuba E et al. EBV-encoded EBNA-6 binds and targets MRS18-2 to the nucleus, resulting in the disruption of pRb-E2F1 complexes. Proc Natl Acad Sci U S A 105:5489-94 (2008) doi:10.1073/pnas.0801053105
